Mycotoxins: Biotransformation and Bioavailability Assessment Using Caco-2 Cell Monolayer
Mycotoxins: Biotransformation and Bioavailability Assessment Using Caco-2 Cell Monolayer. Van Nguyen Tran, et al. Toxins (Basel). 2020 Oct;12(10):628. PMC7601793, F7

Metabolic pathway of zearalenone (ZEA): (A) α- zearalenol (B) (α-ZEA) and β- zearalenol (β-ZEA) by hydroxylation; (C) Zearalenone-glucuronide, (D) α-zearalenol-glucuronide and (E) β-zearalenol-glucuronide by glucuronidation; (F) Zearalenone-14-glucoside (ZEA14Glc), (G) Zearalenone-16-glucoside (ZEA16Glc), (H) α- zearalenol-14-glycoside and (I) β-zearalenol-14-glucoside by glycosidation; and (J) Zearalenone-14-sulfate by sulfation. UGTs: Uridine 5′-diphospho-glucuronosyltransferases [].
